# RET
Organism: Homo sapiens

Complexes listed under this subunit:
1. RET x2, GDNF x2, GFRA1 x2 [PDB; PDB:6q2n]
2. RET x2, GFRAL x2, GDF15 x2 [PDB; PDB:6q2j]
3. RET-Rai complex: RET, SHC3 [CORUM, Compleat; PMID 15940252]
4. GFRA2 x2, RET x2, NRTN x2 [PDB; PDB:6q2o, PDB:6q2r, PDB:6gl7]
5. RET_receptor_4: RET, GFRA4 [CellChatDB, CellPhoneDB, ICELLNET; PMID 9491986]
6. RET_receptor_2: GFRA2, RET [CellChatDB, CellPhoneDB, ICELLNET; PMID 9182803, 9192684]
7. ARTN-GFRA3-RET comples: GFRA3 x2, RET x2, ARTN x2 [CORUM, PDB; PMID 9883723; PDB:6q2s]
8. RET_receptor_3: GFRA3, RET [CellChatDB, CellPhoneDB, ICELLNET; PMID 16765900, 9883723]
9. RET x2 [PDB; PDB:7du9, PDB:7du8, PDB:7run, PDB:2ivs, PDB:7ju5, PDB:6nec, PDB:6i82, PDB:7ju6]
10. RET_receptor_1: RET, GFRA1 [CellChatDB, CellPhoneDB, ICELLNET; PMID 9182803, 9192684, 25242331, 9883723]